SynGO synapse annotation of Rps20
Organism: Mus musculus
Type: Gene Ontology causal activity model
Rationale: The supplemental table S1 contains proteins identified in the PSD preparation (Synaptic junctional protein preparation). For proteins coming from datasets derived from PSD (detergent-resistant synaptic junctions) preparations without defined selection / enrichment of the pre- or postsynaptic compartment we cannot assign these proteins to excitatory and/or inhibitory nor to the presynapse or / and postsynapse without further information.. Experimental description: Briefly adult mouse brains (2-16 months, 20 animals, 10 g wet weight) were homogenized ... p. 915

Annotated activities:
1. activity of Rps20 [PMID 16452087]
   occurs in: synapse (part of brain) [PMID 16452087]

Gene products: Rps20